thioredoxin-dependent peroxiredoxin
KEGG ortholog K24157
Symbol: prxII
EC: 1.11.1.24

Genes in model organisms:
Synechocystis sp. PCC 6803: sll1621
